# maltokinase
KEGG ortholog K16146
Symbol: pep2
EC: 2.7.1.175

Reactions catalysed
* ATP + Maltose <=> ADP + alpha-Maltose 1-phosphate (R09945)

Pathways
* Starch and sucrose metabolism (map00500)
* Metabolic pathways (map01100)

Functional classification
* Enzymes > 2. Transferases > 2.7  Transferring phosphorus-containing groups > 2.7.1  Phosphotransferases with an alcohol group as acceptor > 2.7.1.175  maltokinase

Genes in model organisms
* Mycobacterium tuberculosis H37Rv: mak

Cross-references
* COG: COG3281

References
* Kalscheuer R et al. Self-poisoning of Mycobacterium tuberculosis by targeting GlgE in an alpha-glucan pathway. Nat Chem Biol 6:376-84 (2010) doi:10.1038/nchembio.340
